Streptomycin biosynthesis in Geobacillus icigianus
Subsystem of Kulyashov2020 - Genome-Scale Metabolic Model for Geobacillus icigianus (BioModels BIOMD0000001091), a genome-scale metabolic model of Geobacillus icigianus. It holds 4 reactions and 7 genes.
The model assigns no subsystems; reactions are grouped by the KEGG pathway of their KEGG reaction, so a group may be only a fragment of its pathway.

1. 1D-myo-Inositol 3-phosphate phosphohydrolase (INM1), EC 3.1.3.25
   H2O + Inositol 3-phosphate => L-Inositol + Phosphate  (cytosol)
   Genes: EP10_14355

2. myo-Inositol:NAD+ 2-oxidoreductase (INS2D), EC 1.1.1.18
   L-Inositol + NAD <=> 2-Inosose + H+ + NADH  (cytosol)
   Genes: EP10_03990

3. alpha-D-Glucose 1-phosphate 1,6-phosphomutase (PGM1_2), EC 5.4.2.2, 5.4.2.5
   Glucose-1-phosphate <=> D-glucose-6-phosphate  (cytosol)
   Genes: KFX35363.1 and EP10_01870

4. ATP:D-glucose 6-phosphotransferase (GLK1_1), EC 2.7.1.1, 2.7.1.2
   ATP + D-Glucose <=> ADP + D-glucose-6-phosphate + H+  (cytosol)
   Genes: KFX34943.1 and KFX34922.1 and EP10_05665

Genes: EP10_03990, EP10_14355, KFX35363.1, EP10_01870, KFX34943.1, KFX34922.1, EP10_05665